L-phenylalanine degradation in Oryza sativa subsp. japonica (Rice)

Class: Amino-acid degradation

Sub-pathway: acetoacetate and fumarate from L-phenylalanine
Step 4 of 6: Homogentisate 1,2-dioxygenase, gene HGO (Os06g0103300), UniProt Q5VRH4, EC 1.13.11.5
  homogentisate + O2 = 4-maleylacetoacetate + H(+) [RHEA:15449]
  Cofactors: Fe cation
Step 6 of 6: Fumarylacetoacetase, gene FAH (Os02g0196800), UniProt Q6H7M1, EC 3.7.1.2
  4-fumarylacetoacetate + H2O = acetoacetate + fumarate + H(+) [RHEA:10244]
  Cofactors: Ca(2+), Mg(2+)
  Function: Converts fumarylacetoacetate to acetoacetate and fumarate. Involved in tyrosine catabolic pathway. Catalyzes the final step in the tyrosine degradation pathway.
  Evidence for the pathway: curator inference
